Prolylcarboxypeptidase
Class: enzyme
Family: S28: Lysosomal Pro-Xaa carboxypeptidase
Genes: human PRCP; mouse Prcp; rat Prcp

Ligands:
- compound 35 [PMID: 24157366] (inhibitor, inhibition; pIC50 10.1; human; PMID 24157366)